Relations of Homo sapiens KRT81 in Comparative Toxicogenomics Database, through Pathway Commons

KRT81 is affected by 17beta-estradiol [PMID 19619570, 21185374]; 2,3,7,8-tetrachlorodibenzodioxine [PMID 19619570, 21296121]; Copper [PMID 20971185]; arsenite(3-) [PMID 23974009]; benzo[a]pyrene [PMID 27901495]; bis(2-chloroethyl) sulfide [PMID 25102026]; bisphenol A [PMID 25181051, 27685785, 31601247]; cisplatin [PMID 27392435]; cyclosporin A [PMID 25562108]; formaldehyde [PMID 28937961]; iron molecular entity [PMID 28483490]; orlistat [PMID 18796435]; quercitrin [PMID 25193878]; temozolomide [PMID 31758290]; valproic acid [PMID 29154799]; zoledronic acid [PMID 24714768].